MNXR99928: Galactose-6-phosphate isomerase

Reaction: alpha-D-galactose 6-phosphate = 2 H(+) + alpha-D-tagatopyranose 1-phosphate
Mass and charge balanced.
Compounds:
- alpha-D-galactose 6-phosphate (MNXM1103987; chebi:47944), C6H13O9P, charge 0, SMILES O=P(O)(O)OC[C@H]1O[C@H](O)[C@H](O)[C@@H](O)[C@H]1O
- H(+) (MNXM1; mnx:PROTON), H, charge 1, SMILES [H+]
- alpha-D-tagatopyranose 1-phosphate (MNXM731056; chebi:184379), C6H11O9P, charge -2, SMILES O=P([O-])([O-])OC[C@]1(O)OC[C@@H](O)[C@H](O)[C@@H]1O

The same reaction in each source database:
- BiGG GAL6PI (Galactose-6-phosphate isomerase): D-Tagatose 6-phosphate = D-Galactose 6-phosphate
